Pathway: AMP biosynthesis via salvage pathway
Organism: Gillisella ampelina (strain ATCC BAA-846 / DSM 112012 / S4) (Agrobacterium vitis)

Class: Purine metabolism

Sub-pathway: AMP from ADP
Step 1 of 1: Adenylate kinase, gene adk (Avi_1864), UniProt B9JVQ8, EC 2.7.4.3
  AMP + ATP = 2 ADP [RHEA:12973]
  Location: Cytoplasm
  Function: Catalyzes the reversible transfer of the terminal phosphate group between ATP and AMP. Plays an important role in cellular energy homeostasis and in adenine nucleotide metabolism.
  Evidence for the pathway: by sequence model
